Digalactosyldiacylglycerol (1-(9Z,12Z)-octadecadienoyl,2-(7Z,10Z)-hexadecadienoyl, 18:2(9Z,12Z)/16:2(7Z,10Z)) (cpd30243) in ModelSEED biochemistry

Formed in:
- 4 NADPH + O2 + Oxidizedferredoxin + Digalactosyldiacylglycerol (1-(9Z)-octadecenoyl,2-(7Z,10Z)-hexadecadienoyl, 18:1(9Z)/16:2(7Z,10Z)) <=> 2 H2O + 4 NADP + Reducedferredoxin + Digalactosyldiacylglycerol (1-(9Z,12Z)-octadecadienoyl,2-(7Z,10Z)-hexadecadienoyl, 18:2(9Z,12Z)/16:2(7Z,10Z)) (rxn34928)
- 4 NADPH + O2 + Oxidizedferredoxin + Digalactosyldiacylglycerol (1-(9Z,12Z)-octadecadienoyl,2-(7Z)-hexadecenoyl, 18:2(9Z,12Z)/16:1(7Z)) <=> 2 H2O + 4 NADP + Reducedferredoxin + Digalactosyldiacylglycerol (1-(9Z,12Z)-octadecadienoyl,2-(7Z,10Z)-hexadecadienoyl, 18:2(9Z,12Z)/16:2(7Z,10Z)) (rxn34929)
Consumed in:
- 4 NADPH + O2 + Oxidizedferredoxin + Digalactosyldiacylglycerol (1-(9Z,12Z)-octadecadienoyl,2-(7Z,10Z)-hexadecadienoyl, 18:2(9Z,12Z)/16:2(7Z,10Z)) <=> 2 H2O + 4 NADP + Reducedferredoxin + Digalactosyldiacylglycerol (1-(9Z,12Z)-octadecadienoyl,2-(4Z,7Z,10Z)-hexadecatrienoyl, 18:2(9Z,12Z)/16:3(4Z,7Z,10Z)) (rxn34893)
- H2O + Digalactosyldiacylglycerol (1-(9Z,12Z)-octadecadienoyl,2-(7Z,10Z)-hexadecadienoyl, 18:2(9Z,12Z)/16:2(7Z,10Z)) <=> Galactose + Monogalactosyldiacylglycerol (1-(9Z,12Z)-octadecadienoyl,2-(7Z,10Z)-hexadecadienoyl, 18:2(9Z,12Z)/16:2(7Z,10Z)) (rxn34906)
- 4 NADPH + O2 + Oxidizedferredoxin + Digalactosyldiacylglycerol (1-(9Z,12Z)-octadecadienoyl,2-(7Z,10Z)-hexadecadienoyl, 18:2(9Z,12Z)/16:2(7Z,10Z)) <=> 2 H2O + 4 NADP + Reducedferredoxin + Digalactosyldiacylglycerol (1-(9Z,12Z)-octadecadienoyl,2-(7Z,10Z,13Z)-hexadecatrienoyl, 18:2(9Z,12Z)/16:3(7Z,10Z,13Z)) (rxn34917)
- 4 NADPH + O2 + Oxidizedferredoxin + Digalactosyldiacylglycerol (1-(9Z,12Z)-octadecadienoyl,2-(7Z,10Z)-hexadecadienoyl, 18:2(9Z,12Z)/16:2(7Z,10Z)) <=> 2 H2O + 4 NADP + Reducedferredoxin + Digalactosyldiacylglycerol (1-(9Z,12Z,15Z)-octadecatrienoyl,2-(7Z,10Z)-hexadecadienoyl, 18:3(9Z,12Z,15Z)/16:2(7Z,10Z)) (rxn34919)